MNXR116531: 3-sulfopropanal dehydrogenase

Reaction: NAD(P) (MNXM137) + 3-oxopropane-1-sulfonate (MNXM6097) + H2O (WATER) = 3-sulfopropanoic acid (MNXM14640) + NAD(P)H (MNXM162231)
Not balanced or not checked.

The same reaction in each source database:
- MetaCyc RXN-10823 (3-sulfopropanal dehydrogenase): 3-oxopropane-1-sulfonate + NAD(P)+ + H2O => 3-sulfopropanoate + NAD(P)H + 2 H+
- ModelSEED rxn21137 (3-sulfopropanal dehydrogenase; RXN-10823.c): H2O + 3-sulfopropaldehyde + NAD-P-OR-NOP = 2 H+ + 3-sulfopropanoate + NADH-P-OR-NOP
